beta-carotene 15,15'-dioxygenase
KEGG ortholog K21817
Symbol: blh
EC: 1.13.11.63

[Functional classification]
  KEGG Orthology (KO) > Not Included in Pathway or Brite > Unclassified: metabolism > Enzymes with EC numbers
  Enzymes > 1. Oxidoreductases > 1.13  Acting on single donors with incorporation of molecular oxygen (oxygenases) > 1.13.11  With incorporation of two atoms of oxygen > 1.13.11.63  beta-carotene 15,15'-dioxygenase

[References]
  Kim YS et al. In vitro characterization of a recombinant Blh protein from an uncultured marine bacterium as a beta-carotene 15,15'-dioxygenase. J Biol Chem 284:15781-93 (2009) doi:10.1074/jbc.M109.002618
  Peck RF et al. brp and blh are required for synthesis of the retinal cofactor of bacteriorhodopsin in Halobacterium salinarum. J Biol Chem 276:5739-44 (2001) doi:10.1074/jbc.M009492200
